Drug: Picrasma wood (JP19)
KEGG drug D06771
Also called: Powdered picrasma wood (JP19)

Properties:
* Source: Picrasma quassioides
* Component: Quassin, Nigakilactone A, Nigakilactone B, Nigakilactone C, Nigakilactone D, Nigakilactone E, Nigakilactone F, Nigakilactone H, Nigakilactone K, Nigakilactone L, Nigakilactone M, Nigakilactone N, Picrasin A, Picrasin B, Picrasin C, Picrasin D, Picrasin E, Picrasin F, Picrasin G, (Nigakihemiacetal | Methylnigakinone), Nigakinone, 2,6-Dimetoxy-p-benzoquinone, Triterpenoid, Beta-carboline derivative

Efficacy:
* Insecticide, Stomachic

Classification:
* Anatomical Therapeutic Chemical (ATC) classification > P ANTIPARASITIC PRODUCTS, INSECTICIDES AND REPELLENTS > P03 ECTOPARASITICIDES, INCL. SCABICIDES, INSECTICIDES AND REPELLENTS > P03A ECTOPARASITICIDES, INCL. SCABICIDES > P03AX Other ectoparasiticides, incl. scabicides > P03AX04 Quassia
* Therapeutic category of drugs in Japan > 5  Crude drugs and Chinese medicine formulations > 51  Crude drugs > 510  Crude drugs > 5100  Crude drugs
* Risk category of Japanese OTC drugs > Third-class OTC drugs > Crude drugs > Picrasma wood
* Crude drugs > Dicot plants: rosids > Simaroubaceae (quassia family)
* Drugs listed in the Japanese Pharmacopoeia > Crude drugs

Comment:
* Simaroubaceae (quassia family) Bitterwood xylem
* Major component: Quassin
* Therapeutic category: 5100
* ATC code: P03AX04
* Product: D06771<JP>
* Product (mixture): D08708<JP> D08709<JP>

Cross-references:
* PubChem: 47208422
